Cholesterol biosynthetic pathway.The conversion of lanosterol to cholesterol proceeds through either Bloch pathway (red line) or Kandutsch-Russell pathway
Sterol Metabolism and Transport in Atherosclerosis and Cancer. Yoshio Yamauchi, et al. Front Endocrinol (Lausanne). 2018;9:509. PMC6157400, Figure 1

Cholesterol biosynthetic pathway.The conversion of lanosterol to cholesterol proceeds through either Bloch pathway (red line) or Kandutsch-Russell pathway. Recently, modified Kandutsch-Russell pathway (blue line) has been proposed (). See text for more details. The number of carbons in each sterol is presented on the left of the pathway.
